A KEGG ortholog group

Reactions catalysed
* 2-O-(alpha-D-Glucopyranosyl)glycerol + Orthophosphate <=> D-Glucose 1-phosphate + Glycerol (R12243)

Functional classification
* KEGG Orthology (KO) > Not Included in Pathway or Brite > Unclassified: metabolism > Enzymes with EC numbers
* Enzymes > 2. Transferases > 2.4  Glycosyltransferases > 2.4.1  Hexosyltransferases > 2.4.1.359  this ortholog

The ortholog described above: glucosylglycerol phosphorylase (configuration-retaining)
KEGG ortholog K23079
EC: 2.4.1.359

Cross-references
* COG: COG0366
* CAZy: GH13

References
* Franceus J et al. Exploring the sequence diversity in glycoside hydrolase family 13_18 reveals a novel glucosylglycerol phosphorylase. Appl Microbiol Biotechnol 102:3183-3191 (2018) doi:10.1007/s00253-018-8856-1
